Reaction: naphthalene-1,2,4,8-tetrol hydro-lyase (juglone-forming)
KEGG reaction R11495

## Equation
Juglone + H2O <=> Naphthalene-1,2,4,8-tetrol

## Compounds
  H2O (C00001, H2O)
  Juglone (C03840, C10H6O3)
  Naphthalene-1,2,4,8-tetrol (C21414, C10H8O4)

## Substrate-product pairs
  Juglone / Naphthalene-1,2,4,8-tetrol (RC03454)

## Enzymes
  juglone 3-hydroxylase (EC 1.17.3.4)

## Comment
  the first step of two-step reaction (see R04327, R11495+R11496)

## Cross-references
  RHEA: 50751
